Reaction: beta-D-glucuronoside glucuronosohydrolase
KEGG reaction R01478

## Equation
H2O + beta-D-Glucuronoside <=> D-Glucuronate + Alcohol

## Compounds
* H2O (C00001, H2O)
* Alcohol (C00069, HOR)
* D-Glucuronate (C00191, C6H10O7)
* beta-D-Glucuronoside (C03033, C6H9O7R)

## Substrate-product pairs
* Alcohol / beta-D-Glucuronoside (RC00529)
* D-Glucuronate / beta-D-Glucuronoside (RC00530)

## Pathways
* Pentose and glucuronate interconversions (map00040)
* Ascorbate and aldarate metabolism (map00053)
* Metabolic pathways (map01100)
* Biosynthesis of cofactors (map01240)

## Modules
* Glucuronate pathway (uronate pathway) (M00014)
* Ascorbate biosynthesis, animals, glucose-1P => ascorbate (M00129)

## Enzymes
* beta-glucuronidase (EC 3.2.1.31)

## Orthologs
* beta-glucuronidase (uidA, GUSB, K01195): human GUSB; E. coli uidA
* klotho (KL, K14756): human KL

## Comment
* general reaction

## Cross-references
* RHEA: 17636
